RRP12 (Homo sapiens): relations recorded in PhosphoSitePlus

RRP12 has its phosphorylation controlled by CHEK1 [PMID 16964243, 18669648, 21712546, 21851590, 21983960, 23186163 and 1 more].